# VRK2
Organism: Homo sapiens
Modification: phosphorylation
Protein name: Serine/threonine-protein kinase VRK2

Substrates and sites (the sources may list a subunit or partner of the modifying enzyme):
- APC: Ser1279 [HPRD, PhosphoSite, phosphoELM]; Ser1392 [HPRD, PhosphoSite, phosphoELM]
- BANF1: Thr2 [HPRD, PhosphoSite, Reactome, SIGNOR, phosphoELM; PMID 16495336]; Thr3 [HPRD, PhosphoSite, Reactome, SIGNOR, phosphoELM; PMID 16495336]; Ser4 [HPRD, PhosphoSite, Reactome, SIGNOR, phosphoELM; PMID 16371512, 16495336]
- BID: Thr105 [HPRD, PhosphoSite, phosphoELM]; Ser110 [HPRD, phosphoELM]
- CDK5: Ser159 [HPRD, PhosphoSite, phosphoELM]
- COIL: Ser184 [PhosphoSite, REACH, RLIMS-P, SIGNOR, Sparser, dbPTM; PMID 21920476, 26068304, 32365420]
- CSNK1E: Ser323 [HPRD, PhosphoSite, phosphoELM]; Thr325 [HPRD, PhosphoSite, phosphoELM]; Thr334 [HPRD, PhosphoSite, phosphoELM]; Thr337 [HPRD, PhosphoSite, phosphoELM]; Ser368 [HPRD, PhosphoSite, phosphoELM]; Ser405 [HPRD, PhosphoSite, phosphoELM]; Thr407 [HPRD, PhosphoSite, phosphoELM]; Ser408 [HPRD, PhosphoSite, phosphoELM]
- CTNNB1: Ser45 [HPRD, PhosphoSite, phosphoELM]
- DTNBP1: Ser297 [PhosphoSite, SIGNOR, Sparser; PMID 30062698]; Ser299 [PhosphoSite, SIGNOR, Sparser; PMID 30062698]
- GAPDH: Ser151 [SIGNOR; PMID 37450367]
- NFATC2: Ser31 [SIGNOR; PMID 23105117]
- NFATC3: Thr204 [HPRD, PhosphoSite, phosphoELM]; Ser207 [HPRD, PhosphoSite, phosphoELM]; Thr210 [HPRD, PhosphoSite, phosphoELM]; Ser211 [HPRD, PhosphoSite, phosphoELM]; Ser215 [HPRD, PhosphoSite, phosphoELM]
- PLK1: Thr210 [PhosphoSite, REACH, Sparser; PMID 34140642]
- PSEN2: Ser7 [HPRD, PhosphoSite, phosphoELM]; Ser9 [HPRD, PhosphoSite, phosphoELM]; Ser19 [HPRD, PhosphoSite, phosphoELM]
- SLC18A2: Ser511 [HPRD, PhosphoSite, phosphoELM]; Ser513 [HPRD, PhosphoSite, phosphoELM]
- TKT: Thr287 [SIGNOR; PMID 37653031]
- TP53: Thr18 [HPRD, PhosphoSite, REACH, phosphoELM; PMID 16704422, 22876139]
- USP25: Thr680 [PhosphoSite, RLIMS-P, SIGNOR; PMID 25755282]; Thr727 [PhosphoSite, SIGNOR; PMID 25755282]; Ser745 [PhosphoSite, SIGNOR; PMID 25755282]
- YWHAQ: Ser232 [HPRD, PhosphoSite, phosphoELM]